nrp2a (ZFIN:ZDB-GENE-040611-2)
Organism: Danio rerio
Type: Gene Ontology causal activity model

Annotated activities:
- nrp2a has identical protein binding [PMID 25656526]
- nrp2a acts causally upstream of or within vasculogenesis [PMID 15305285]
- nrp2a acts causally upstream of or within neural crest cell migration [PMID 15882579]
- nrp2a acts causally upstream of or within regulation of vascular endothelial growth factor receptor signaling pathway [PMID 15305285]
- nrp2a has protein binding [PMID 25656526]